# SNAI1
Organism: Homo sapiens
Identifier: O95863
Protein name: Zinc finger protein SNAI1

Regulation collected from pathway and interaction resources:
1. GSK3B (Glycogen synthase kinase-3 beta) inhibits SNAI1 [ACSN, HINT, HPRD, PhosphoNetworks, PhosphoPoint, PhosphoSite, REACH, SIGNOR, SPIKE, Sparser, iPTMnet, phosphoELM; PMID 11967263, 14663202, 15020233, 15121840, 15448698, 15459715, 15465828, 16511445, 16944320, 19131971, 19366350, 22745173, 8524413, 9832503, 19411070, 20389281, 20959806, 31311807, 19004823, 15647282, 20305697, 23449453, 29147673, 30404206, 16189514]
2. GLI1 (Transcription activator GLI1) activates SNAI1 [ACSN, Wang; PMID 11001584, 11960000, 12138125, 14555646, 15087129, 15520176, 16054035, 16158046, 16328026, 16396903, 16406505, 16571352, 16880536, 17000779, 17035233, 18813803, 19190345, 19219074, 19736394, 20107231, 21059263, 21442356]
3. PARP1 (Poly [ADP-ribose] polymerase 1) activates SNAI1 [ACSN, Wang; PMID 14726013, 15703371, 16697054, 17088286, 19208614, 19364882, 19847258, 20603072, 21270334, 21376743, 21577210, 22055391, 22469522, 22713970, 22743550, 22921416, 23145148, 23562323, 23568489, 24050180, 24210699]
4. PAK1 (Serine/threonine-protein kinase PAK 1) activates SNAI1 [InnateDB, PhosphoSite, REACH, RLIMS-P, SIGNOR, Sparser, iPTMnet, phosphoELM; PMID 15833848, 28423359, 19379710, 19860811, 19923321, 21535025, 22595609, 24168186, 24556840, 25084828, 25122124, 25472536, 26004407, 29597073, 31275381]
5. PRKD1 (Serine/threonine-protein kinase D1) inhibits SNAI1 [PhosphoSite, RLIMS-P, SIGNOR, Sparser, iPTMnet; PMID 19923321, 20940406, 22276203, 22791710, 21680539, 24556840, 24565133, 24954011, 25122124, 25203322, 26848698, 28056869, 29789636, 30927556, 32825729]
6. LATS2 (Serine/threonine-protein kinase LATS2) activates SNAI1 [BioGRID, PhosphoSite, REACH, SIGNOR, Sparser, iPTMnet; PMID 21952048, 34335956, 24168186, 26831822, 27840647, 29618518, 31275381, 32429232, 33808323, 24157836]
7. RELA (Transcription factor p65) activates SNAI1 [ACSN, IntAct, SPIKE; PMID 16617148, 16831886, 17563753, 17671186, 18832382, 19411070, 20731704, 21317430, 22406545, 25314079]
8. SMAD3 (SMAD family member 3) activates SNAI1 [ACSN, Wang; PMID 11074002, 16617148, 16831886, 17563753, 17671186, 18832382, 20731704, 21317430, 22406545, 9389648]
9. ATM (Serine-protein kinase ATM) activates SNAI1 [ACSN, REACH, RLIMS-P, SIGNOR, Sparser, iPTMnet; PMID 11877377, 12607003, 15459660, 15485915, 15964794, 16163361, 17303408, 23847781, 23891091]
10. CSNK1E (Casein kinase I isoform epsilon) acts on SNAI1 [NetworKIN, PhosphoSite, iPTMnet, phosphoELM; PMID 17570479, 15647282, 20305697, 31209060]
11. DYRK2 (Dual specificity tyrosine-phosphorylation-regulated kinase 2) inhibits SNAI1 [PhosphoSite, REACH, SIGNOR, Sparser; PMID 23791882, 25603354, 33376136]
12. CUL1+RBX1+SKP1 complex inhibits SNAI1 [SIGNOR; PMID 24157836, 29945959]
13. HDAC1 (Histone deacetylase 1) inhibits SNAI1 [Cui2007, HINT, IntAct, Wang; PMID 20562920, 25314079]
14. MAPK1 (Mitogen-activated protein kinase 1) acts on SNAI1 [PhosphoSite, iPTMnet; PMID 23644467, 28892081]
15. CSNK2A1 (Casein kinase II subunit alpha) activates SNAI1 [HPRD, PhosphoSite, SIGNOR, iPTMnet, phosphoELM; PMID 19923321]
16. CSNK2B (Casein kinase II subunit beta) acts on SNAI1 [PhosphoSite, iPTMnet; PMID 22562247]
17. EGR1 (Early growth response protein 1) activates SNAI1 [SPIKE, Wang; PMID 20121949]
18. FBXL5 (F-box/LRR-repeat protein 5) inhibits SNAI1 [SIGNOR; PMID 24157836]
19. FBXO22 (F-box only protein 22) inhibits SNAI1 [SIGNOR; PMID 29945959]
20. FBXO45 (F-box/SPRY domain-containing protein 1) inhibits SNAI1 [SIGNOR; PMID 25460509]
21. MYCBP2+SKP1 complex inhibits SNAI1 [SIGNOR; PMID 25460509]
22. PKN1 (Serine/threonine-protein kinase N1) activates SNAI1 [SIGNOR, iPTMnet; PMID 15833848]
23. PRKAA1 (5'-AMP-activated protein kinase catalytic subunit alpha-1) activates SNAI1 [SIGNOR, iPTMnet; PMID 19923321]
24. PRKCZ (Protein kinase C zeta type) inhibits SNAI1 [PhosphoSite, SIGNOR; PMID 30804505]
25. SFN (14-3-3 protein sigma) inhibits SNAI1 [SIGNOR; PMID 20940406]
26. STK39 (STE20/SPS1-related proline-alanine-rich protein kinase) activates SNAI1 [PhosphoSite, REACH, SIGNOR, Sparser; PMID 34335956]
27. STUB1 (E3 ubiquitin-protein ligase CHIP) inhibits SNAI1 [SIGNOR; PMID 30927556]
28. Signalling regulators without a cited paper, each acts on SNAI1: FGFR1, TLR3 [SPIKE]; MAPK14 [PhosphoSite]; PRKACA [PhosphoSite, iPTMnet]
29. Signalling regulators without a cited paper, each activates SNAI1: MAX, MYC, SMAD4 [Wang]
30. Signalling regulators without a cited paper, each inhibits SNAI1: MBD3 [Cui2007, Wang]; MTA3 [Wang]
31. HMGA2 (High mobility group protein HMGI-C) induces transcription of SNAI1 [ExTRI, NTNU.Curated, TRRUST, DoRothEA confidence D; PMID 18832382, 19179606, 22241470]
32. NFKB1 (Nuclear factor NF-kappa-B p105 subunit) induces transcription of SNAI1 [TRRUST, DoRothEA confidence D; PMID 17665043, 18477483, 19538137]
33. RELA (Transcription factor p65) induces transcription of SNAI1 [ARACNe-GTEx, TRRUST, DoRothEA confidence A; PMID 17665043, 18477483, 19538137]
34. CUX1 (Homeobox protein cut-like 1) induces transcription of SNAI1 [NTNU.Curated, Pavlidis2021, ReMap, DoRothEA confidence D; PMID 19635798, 20224295]
35. CUX1 (Protein CASP) induces transcription of SNAI1 [NTNU.Curated, Pavlidis2021, ReMap, DoRothEA confidence D; PMID 19635798, 20224295]
36. HIF1A (Hypoxia-inducible factor 1-alpha) induces transcription of SNAI1 [ExTRI, NTNU.Curated; PMID 23496980, 23979441]
37. SMAD2 (SMAD family member 2) represses transcription of SNAI1 [ExTRI, GEREDB, NTNU.Curated; PMID 18618014, 19389392]
38. SMAD4 (SMAD family member 4) induces transcription of SNAI1 [ExTRI, GOA, NTNU.Curated; PMID 18618014, 18832382]
39. BCL11B (B-cell lymphoma/leukemia 11B) represses transcription of SNAI1 [Pavlidis2021; PMID 23015591]
40. CREB1 (Cyclic AMP-responsive element-binding protein 1) represses transcription of SNAI1 [SIGNOR, TRRUST, DoRothEA confidence D; PMID 15955695]
41. ERG (Transcriptional regulator ERG) induces transcription of SNAI1 [NTNU.Curated; PMID 22932696]
42. ESR1 (Estrogen receptor) induces transcription of SNAI1 [ExTRI, NTNU.Curated, PAZAR, DoRothEA confidence D; PMID 23762395]
43. ESRRA (Steroid hormone receptor ERR1) represses transcription of SNAI1 [SIGNOR, TRRUST, DoRothEA confidence D; PMID 15955695]
44. ETV4 (ETS translocation variant 4) induces transcription of SNAI1 [ExTRI, NTNU.Curated; PMID 21404275]
45. FOXC1 (Forkhead box protein C1) induces transcription of SNAI1 [ExTRI, NTNU.Curated; PMID 22911555]
46. FOXM1 (Forkhead box protein M1) induces transcription of SNAI1 [ExTRI, NTNU.Curated; PMID 23288041]
47. GLI1 (Transcription activator GLI1) induces transcription of SNAI1 [GEREDB, TFactS; PMID 16158046]
48. HOXA10 (Homeobox protein Hox-A10) represses transcription of SNAI1 [TRRUST, DoRothEA confidence D; PMID 16424022]
49. ID2 (DNA-binding protein inhibitor ID-2) induces transcription of SNAI1 [TRRUST; PMID 22551584]
50. IKZF1 (DNA-binding protein Ikaros) induces transcription of SNAI1 [ExTRI, NTNU.Curated; PMID 22859015]
51. LBX1 (Transcription factor LBX1) induces transcription of SNAI1 [SIGNOR; PMID 19651985]
52. MTA1 (Metastasis-associated protein MTA1) induces transcription of SNAI1 [GEREDB, SIGNOR, TRRUST; PMID 18719363]
53. MTA3 (Metastasis-associated protein MTA3) represses transcription of SNAI1 [TRRUST; PMID 23510993]
54. MYC (Myc proto-oncogene protein) induces transcription of SNAI1 [Pavlidis2021; PMID 18978814]
55. NCOA3 (Nuclear receptor coactivator 3) induces transcription of SNAI1 [ExTRI, NTNU.Curated; PMID 23762395]
56. NOTCH1 (Neurogenic locus notch homolog protein 1) induces transcription of SNAI1 [GOA; PMID 20951801]
57. PARP1 (Poly [ADP-ribose] polymerase 1) represses transcription of SNAI1 [TRRUST; PMID 21577210]
58. PBX1 (Pre-B-cell leukemia transcription factor 1) induces transcription of SNAI1 [Pavlidis2021; PMID 29437830]
59. SATB2 (DNA-binding protein SATB2) induces transcription of SNAI1 [Pavlidis2021; PMID 28167342]
60. SMAD3 (SMAD family member 3) induces transcription of SNAI1 [ExTRI, NTNU.Curated; PMID 18618014]
61. SNAI1 (Zinc finger protein SNAI1) inhibits (majority of sources) or activates SNAI1 [ExTRI, NTNU.Curated, ORegAnno, PAZAR, TRRUST, DoRothEA confidence A; PMID 16617148]
62. TCF3 (Transcription factor E2-alpha) induces transcription of SNAI1 [ExTRI, NTNU.Curated; PMID 23424071]
63. TFAP4 (Transcription factor AP-4) induces transcription of SNAI1 [NTNU.Curated; PMID 23752226]
64. TWIST1 (Twist-related protein 1) represses transcription of SNAI1 [NTNU.Curated; PMID 23424071]
65. VHL (von Hippel-Lindau disease tumor suppressor) represses transcription of SNAI1 [NTNU.Curated; PMID 17060462]
66. YY1 (Transcriptional repressor protein YY1) induces transcription of SNAI1 [Pavlidis2021; PMID 19208738]
67. ZNF750 (Zinc finger protein 750) represses transcription of SNAI1 [GOA; PMID 32042337]
68. hsa-miR-30a-5p targets the mRNA of SNAI1 [miRTarBase; PMID 21633953, 23831330, 24954667, 27212164, 28222434, 31772711]
69. hsa-miR-153-3p targets the mRNA of SNAI1 [miRTarBase; PMID 23188671, 25678802, 26232914, 28400282]
70. hsa-miR-30c targets the mRNA of SNAI1 [miRTarBase; PMID 21633953, 28222434]
71. hsa-miR-34a targets the mRNA of SNAI1 [miRTarBase; PMID 22134354, 28145431]
72. hsa-miR-199a-5p targets the mRNA of SNAI1 [miRTarBase; PMID 25041364]
73. hsa-miR-199b-5p targets the mRNA of SNAI1 [miRTarBase; PMID 31705138]
74. hsa-miR-203a-3p targets the mRNA of SNAI1 [miRTarBase; PMID 23447531]
75. hsa-miR-204-5p targets the mRNA of SNAI1 [miRTarBase; PMID 26729198]
76. hsa-miR-22-3p targets the mRNA of SNAI1 [miRTarBase; PMID 26610210]
77. hsa-miR-221 targets the mRNA of SNAI1 [ncRDeathDB; PMID 23637992]
78. hsa-miR-221* targets the mRNA of SNAI1 [ncRDeathDB; PMID 23637992]
79. hsa-miR-30a-3p targets the mRNA of SNAI1 [miRTarBase; PMID 31772711]
80. hsa-miR-30b-5p targets the mRNA of SNAI1 [miRTarBase; PMID 21633953]
81. hsa-miR-30d-5p targets the mRNA of SNAI1 [miRTarBase; PMID 21633953]
82. hsa-miR-30e-5p;hsa-miR-30e targets the mRNA of SNAI1 [miRTarBase; PMID 21633953]
83. hsa-miR-370-3p targets the mRNA of SNAI1 [miRTarBase; PMID 36083239]
84. hsa-miR-451a targets the mRNA of SNAI1 [ncRDeathDB; PMID 25550801]
85. hsa-miR-451b targets the mRNA of SNAI1 [ncRDeathDB; PMID 25550801]
86. hsa-miR-506 targets the mRNA of SNAI1 [miRTarBase; PMID 23410973]
87. Phosphorylation at Ser11 by PRKD1 [PhosphoSite, RLIMS-P, SIGNOR, Sparser; PMID 20940406, 21680539, 22791710, 24556840, 24565133, 24954011, 25122124, 25203322, 26848698, 28056869, 29789636, 30927556, 32825729]; CSNK2A1 [SIGNOR; PMID 19923321]; PRKACA [PhosphoSite]
88. Phosphorylation at Ser82 by MAPK1 [PhosphoSite]
89. Phosphorylation at Ser92 by CSNK2A1 [HPRD, PhosphoSite, SIGNOR, phosphoELM; PMID 19923321]; PRKAA1 [SIGNOR; PMID 19923321]; CSNK2B [PhosphoSite]
90. Phosphorylation at Ser96 by GSK3B [PhosphoNetworks, PhosphoSite, SIGNOR, Sparser, phosphoELM; PMID 15448698, 20305697, 30404206]
91. Phosphorylation at Ser100 by GSK3B [PhosphoNetworks, PhosphoSite, SIGNOR, Sparser; PMID 15448698, 20305697, 23449453, 30404206]; ATM [REACH, RLIMS-P, SIGNOR, Sparser; PMID 23891091]
92. Phosphorylation at Ser104 by GSK3B [KEA, PhosphoNetworks, PhosphoSite, REACH, SIGNOR, Sparser, phosphoELM; PMID 15647282, 15448698, 20305697, 23449453, 29147673, 30404206]; DYRK2 [PhosphoSite, REACH, SIGNOR, Sparser; PMID 23791882, 25603354, 33376136]; CSNK1E [PhosphoSite, phosphoELM]; MAPK1 [PhosphoSite]
93. Phosphorylation at Ser107 by GSK3B [KEA, PhosphoNetworks, PhosphoSite, SIGNOR, Sparser, phosphoELM; PMID 15647282, 15448698, 20305697, 29147673, 30404206]; CSNK1E [PhosphoSite, phosphoELM]; MAPK14 [PhosphoSite]
94. Phosphorylation at Ser111 by GSK3B [PhosphoNetworks, PhosphoSite, SIGNOR; PMID 15448698, 20305697]
95. Phosphorylation at Ser115 by GSK3B [PhosphoNetworks, PhosphoSite, SIGNOR; PMID 15448698, 20305697]
96. Phosphorylation at Ser119 by GSK3B [PhosphoSite, SIGNOR; PMID 15448698, 20305697]
97. Phosphorylation at Thr203 by LATS2 [PhosphoSite, REACH, SIGNOR, Sparser; PMID 21952048, 24168186, 26831822, 27840647, 29618518, 31275381, 32429232, 33808323]; STK39 [PhosphoSite, REACH, SIGNOR, Sparser; PMID 34335956]
98. Phosphorylation at Ser246 by PAK1 [KEA, PhosphoSite, REACH, RLIMS-P, SIGNOR, Sparser, phosphoELM; PMID 15833848, 19379710, 19860811, 19923321, 21535025, 22595609, 24168186, 24556840, 25084828, 25122124, 25472536, 26004407, 29597073, 31275381]; PKN1 [SIGNOR; PMID 15833848]
99. Phosphorylation at Ser249 by PRKCZ [PhosphoSite, SIGNOR; PMID 30804505]
100. Binding partners, no direction known: ACTN2 [HuRI, InnateDB, IntAct; PMID 25416956, 31515488, 32296183]; BTRC [HINT, SPIKE; PMID 19411070, 20389281]; CREBBP [HINT, Lit-BM-17; PMID 25314079, 34855201]; CTDSP1 [HINT, HPRD; PMID 19004823, 32973332]; EP300 [BioGRID, HINT; PMID 28296173, 25314079]; FBXL14 [BioGRID, HINT; PMID 29601127, 19955572, 25203322]; KDM1A [ELM, HINT, IntAct; PMID 20389281, 20562920, 21300290, 33961781]; RCOR1 [HINT, Lit-BM-17; PMID 20562920, 21300290, 33961781, 26186194]; TRIM23 [HuRI, InnateDB, IntAct; PMID 25416956, 31515488, 32296183]; TRIP6 [HuRI, IntAct; PMID 31515488, 32296183]

Intercellular roles and location: intracellular
NetPath pathways: Notch